phosphomethylpyrimidine synthase
EC 4.1.99.17
Class: Lyases > Carbon-carbon lyases > Other carbon-carbon lyases
Systematic name: 5-amino-1-(5-phospho-D-ribosyl)imidazole formate-lyase (decarboxylating, 4-amino-2-methyl-5-(phosphooxymethyl)pyrimidine-forming)
Also called: thiC (gene name)

Reaction:
  5-amino-1-(5-phospho-D-ribosyl)imidazole + S-adenosyl-L-methionine = 4-amino-2-methyl-5-(phosphooxymethyl)pyrimidine + 5'-deoxyadenosine + L-methionine + formate + CO

Reactions in KEGG:
  Aminoimidazole ribotide + S-Adenosyl-L-methionine <=> 4-Amino-2-methyl-5-(phosphooxymethyl)pyrimidine + 5'-Deoxyadenosine + L-Methionine + Formate + CO (R03472)

Substrates:
  5-amino-1-(5-phospho-D-ribosyl)imidazole; S-adenosyl-L-methionine

Products:
  4-amino-2-methyl-5-(phosphooxymethyl)pyrimidine; 5'-deoxyadenosine; L-methionine; formate; CO

Pathways:
  Thiamine metabolism (map00730)
  Metabolic pathways (map01100)

Comment:
  Binds a [4Fe-4S] cluster that is coordinated by 3 cysteines and an exchangeable S-adenosyl-L-methionine molecule. The first stage of catalysis is reduction of the S-adenosyl-L-methionine to produce L-methionine and a 5'-deoxyadenosin-5'-yl radical that is crucial for the conversion of the substrate. Part of the pathway for thiamine biosynthesis.

Orthologs:
  phosphomethylpyrimidine synthase (thiC, K03147): Arabidopsis THIC; E. coli thiC

History:
  EC 4.1.99.17 created 2011

References:
  Chatterjee A et al. Reconstitution of ThiC in thiamine pyrimidine biosynthesis expands the radical SAM superfamily. Nat Chem Biol 4:758-65 (2008) PMID:18953358
  Martinez-Gomez NC et al. Reaction of AdoMet with ThiC generates a backbone free radical. Biochemistry 48:217-9 (2009) PMID:19113839
  Chatterjee A et al. A "radical dance" in thiamin biosynthesis: mechanistic analysis of the bacterial  hydroxymethylpyrimidine phosphate synthase. Angew Chem Int Ed Engl 49:8653-6 (2010) PMID:20886485
